Pathway figure: Crosstalk between signaling pathways implicated in pathogenesis of neuropsychiatric diseases
Paper: The best-laid plans go oft awry: synaptogenic growth factor signaling in neuropsychiatric disease. Aislinn J. Williams, et al. Front Synaptic Neurosci. 2014;6:4. PMC3957327, Figure 3
Possible Homo sapiens genes, matched automatically to the figure's text: FGF8, AKT2, AKT1, CREB3L3, CREB3L4, CREB3L2, FGF20, IGF2, FGF7, PLCB2, PLCB3, AKT3, FGF10, FGF1, FGF13, FGF9, WNT4, CREM, WNT7A, FGF14, FGF18, FGF17, FGF16, WNT7B, PLCG2, PLCD4, FGF21, FGF12, WNT1, FGF23, FGF6, WNT3A, MAPK9, MAPK10, MAPK13, MAPK12, CREB3L1, CREB5, PIK3CD, WNT16, FGF22, FGF3, FGF4, FGF5, PLCB1, PLCE1, WNT5A, WNT8A, PLCB4, PLCD1, PLCG1, MAPK1, FGF11, PIK3CG, ATF1, CREB3, CREB1, WNT2, WNT3, WNT5B, PIK3R5, WNT8B, WNT10B, FGF19, PIK3R3, PIK3R4, NTRK2, FGF2, WNT10A, PIK3R6, ATF2, MAPK11, MAPK3, CAMK2B, WNT6, PLCZ1, BDNF, PIK3CA, FOS, MAPK14, PLCD3, MAPK8, PIK3CB, WNT11, WNT9B, WNT9A, WNT2B

Caption: Crosstalk between signaling pathways implicated in pathogenesis of neuropsychiatric diseases. When synaptogenic growth factors bind to their respective receptors, they can trigger a number of intracellular signaling cascades. Depicted here are the PLC/IP3/CAMK pathway, the MAPK/ERK pathway, and the PI3K/Akt pathway. Although there are a number of downstream effectors of each pathway, they may converge on the CREB transcription factor and gene expression, including expression of genes that modify neuronal activity, such as BDNF and the L-type VGCC. Although only one cell is depicted here, the model could apply to a presynaptic or postsynaptic cell. Abbreviations used: β-cat, β-catenin; BDNF, brain-derived neurotrophic factor; CaM, calmodulin; CaMKII, calmodulin-dependent kinase II; CREB, calcium response element binding protein; ER, endoplasmic reticulum; ERK, extracellular signal-regulated kinase; FGF, fibroblast growth factor; GSK3β, glycogen synthase kinase 3β; IGF, insulin-like growth factor; IP3, inositol 1,4,5-trisphosphate; MAPK, mitogen-activated protein kinase; PI3K, phosphatidylinositide 3-kinase; PLC, phospholipase C; TrkB, tyrosine receptor kinase B; VGCC, voltage-gated calcium channel.
